Caption: Metabolic pathway map showing the biosynthesis of lipids that are included in groups in wheat genotypes Ventnor and Karl 92. The map is based on , , , ), , , , and . The dashed arrows indicate that those conversions involve multiple steps in terms of metabolism. ACP – acyl carrier protein, CoA - Coenzyme A, FA - fatty acid, G3P - glycerol-3-phosphate, and UDP - uridine diphosphate. MGDG(x/18:3) in Group 9 indicates MGDG(18:4-O/18:3) or MGDG(19:3/18:3).
Paper: Wheat leaf lipids during heat stress: II. Lipids experiencing coordinated metabolism are detected by analysis of lipid co-occurrence. Sruthi Narayanan, et al. Plant Cell Environ. ;39(3):608-617. PMC5141584, F5
Pathway figure: Metabolic pathway map showing the biosynthesis of lipids that are included in groups in wheat genotypes Ventnor and Karl 92
